Organism: Homo sapiens
Source: UniProt tissue, tissue

Members (2):
- PUM2, SNAPIN

Category: Male germ cells of adult testis